MNXR161710: Phospholipid: diacylglycerol acyltransferase (14:0/20:5(5Z,8Z,11Z,14Z,17Z)/16:0)

Reaction: 1,2-Diacyl-sn-glycerol(14:0/20:5(5Z,8Z,11Z,14Z,17Z)) (MNXM1091508) + Phosphatidylcholine(16:1(9Z)/16:0) (MNXM1093734) = 1-16:1(9Z)-2-lysophosphatidylcholine (MNXM1091650) + Triacylglycerol (14:0/20:5(5Z,8Z,11Z,14Z,17Z)/16:0) (MNXM1094163)
Not balanced or not checked.
Compounds:
- 1,2-Diacyl-sn-glycerol(14:0/20:5(5Z,8Z,11Z,14Z,17Z)) (MNXM1091508; biggM:12dgr140205n3)
- Phosphatidylcholine(16:1(9Z)/16:0) (MNXM1093734; biggM:pc1619Z160)
- 1-16:1(9Z)-2-lysophosphatidylcholine (MNXM1091650; biggM:1agpc161)
- Triacylglycerol (14:0/20:5(5Z,8Z,11Z,14Z,17Z)/16:0) (MNXM1094163; biggM:tag140205n3160)

The same reaction in each source database:
- BiGG PLDAGAT_MYRS_EPA_PALM_PC_3_c (Phospholipid: diacylglycerol acyltransferase (14:0/20:5(5Z,8Z,11Z,14Z,17Z)/16:0)): 1-16:1(9Z)-2-lysophosphatidylcholine + Triacylglycerol (14:0/20:5(5Z,8Z,11Z,14Z,17Z)/16:0) = 1,2-Diacyl-sn-glycerol(14:0/20:5(5Z,8Z,11Z,14Z,17Z)) + Phosphatidylcholine(16:1(9Z)/16:0)
